Organisms with evidence: Arabidopsis thaliana
Source: PlantCyc 17.0

Reaction steps:
1. H+ + L-serine => ethanolamine + CO2 (EC 4.1.1)
   enzyme: serine decarboxylase [Brassica napus], encoded by BnSDC
   enzyme: serine decarboxylase [Spinacia oleracea], gene not recorded
   enzyme: serine decarboxylase [Arabidopsis thaliana], gene not recorded (protein AT1G43710-CPLX)
2. ethanolamine + ATP => H+ + O-phosphoethanolamine + ADP (EC 2.7.1.82)
   enzyme: ethanolamine kinase [Spinacia oleracea], gene not recorded; activated by EGTA; inhibited by Ca2+, o-phenanthroline
   enzyme: ethanolamine kinase [Glycine max], gene not recorded; inhibited by EDTA, iodoacetamide, N-ethylmaleimide
3. S-adenosyl-L-methionine + O-phosphoethanolamine => H+ + S-adenosyl-L-homocysteine + N-methylethanolamine phosphate (EC 2.1.1.103)
   enzyme: phosphoethanolamine N-methyltransferase [Spinacia oleracea], encoded by PEAMT
   enzyme: phosphoethanolamine N-methyltransferase [Daucus carota], gene not recorded; evidence: PMID 16666464. Note: N-methyltransferase activities with phosphoethanolamine, phospho-N-methylethanolamine, and phospho-N-dimethylethanolamine were detected in crude extracts of carrot. Their relative reaction rates were estimated as approximately 100:42:31, respectively. However, using crude extracts, it was not clear whether all three methylation activities came from one enzyme or multiple enzymes. In Arabidopsis and spinach, it has been reported that all three methylation activities were found in a single enzyme[PMID 10799484, 11115895].
   enzyme: phosphoethanolamine N-methyltransferase [Glycine max], gene not recorded
   enzyme: phosphoethanolamine N-methyltransferase [Arabidopsis thaliana], encoded by AT3G18000
4. S-adenosyl-L-methionine + N-methylethanolamine phosphate => H+ + N-dimethylethanolamine phosphate + S-adenosyl-L-homocysteine (EC 2.1.1.103)
   enzyme: phosphoethanolamine N-methyltransferase [Spinacia oleracea], encoded by PEAMT
   enzyme: N-methylphosphoethanolamine N-methyltransferase [Daucus carota], gene not recorded; evidence: PMID 16666464. Note: N-methyltransferase activities with phosphoethanolamine, phospho-N-methylethanolamine, and phospho-N-dimethylethanolamine were detected in crude extracts of carrot. Their relative reaction rates were estimated as approximately 100:42:31, respectively. However, using crude extracts, it was not clear whether all three methylation activities came from one enzyme or multiple enzymes. In Arabidopsis and spinach, it has been reported that all three methylation activities were found in a single enzyme[PMID 10799484, 11115895].
   enzyme: phosphoethanolamine N-methyltransferase [Arabidopsis thaliana], encoded by AT3G18000
5. S-adenosyl-L-methionine + N-dimethylethanolamine phosphate => H+ + phosphocholine + S-adenosyl-L-homocysteine (EC 2.1.1.103)
   enzyme: phosphoethanolamine N-methyltransferase [Spinacia oleracea], encoded by PEAMT
   enzyme: phosphoethanolamine N-methyltransferase [Arabidopsis thaliana], encoded by AT3G18000
6. phosphocholine + H2O => choline + phosphate (EC 3.1.3.75)
   enzyme: phosphocholine phosphatase [Spinacia oleracea], gene not recorded
7. H+ + phosphocholine + CTP => CDP-choline + pyrophosphate (EC 2.7.7.15)
   enzyme: cholinephosphate cytidylyltransferase [Ricinus communis], gene not recorded
   enzyme: cholinephosphate cytidylyltransferase [Pisum sativum], encoded by PCT2; activated by (indol-3-yl)acetate
   enzyme: choline-phosphate cytidylyltransferase [Arabidopsis thaliana], encoded by AT2G32260, AT4G15130; evidence: PMID 19667100. Note: In cold-hardy plants, low temperature induces the expansion of cellular membranes which requires phospholipid biosynthesis including phosphatidylcholine (PC). CTP:phosphorylcholine cytidylyltransferase (CCT) is a key enzyme in PC biosynthesis. It was shown in Arabidopsis that CCT activity increased at low temperatures. The Arabidopsis genome has two CCT genes, CCT1 (At2G32260) and CCT2 (At4G15130). Either of the CCT genes was sufficient for the increased PC biosynthesis at low temperature, however by isogene-specific mechanisms: CCT2 gene expression was enhanced; whereas the membrane bound CCT1 protein activity was post-translationally regulated.
8. a 1,2-diacyl-sn-glycerol + CDP-choline <=> a phosphatidylcholine + CMP + H+ (EC 2.7.8.2)
   enzyme: CDP-choline:1,2-diacylglycerol cholinephosphotransferase [Carthamus tinctorius], gene not recorded
   enzyme: CDP-Ethanolamine:DAG Ethanolamine phosphotransferase [Chlamydomonas reinhardtii], encoded by EPT1 (CHLREDRAFT_79396); evidence: PMID 15369819. Note: Ethanolamine phosphotransferase, ortholog to arabidopsis genes : AT1G135601, AT1G135602 (AMINOALCOHOLPHOSPHOTRANSFERASE) CDP-Etn:DAG Ethanolamine phosphotransferase in Kennedy pathway for PtdEtn biosynthesis MapMan: 11.3 lipid metabolism.Phospholipid synthesis
   enzyme: CDP-choline:1,2-diacylglycerol cholinephosphotransferase [Glycine max], encoded by AAPT1; inhibited by CDP-ethanolamine (competitive), CDP-choline (competitive)
   enzyme: CDP-choline:1,2-diacylglycerol cholinephosphotransferase [Arabidopsis thaliana], encoded by ATAAPT2 (AT3G25585), AT1G13560
9. a phosphatidylcholine + H2O => a phosphatidate + choline + H+ (EC 3.1.4.4)
   enzyme: phospholipase D [Arabidopsis thaliana], encoded by AT4G35790; located in membrane; evidence: PMID 11706190. Note: The highest activity of PLD delta was detected in the plasma membrane of old leaf, stem, flower and root. As a unique isoform of PLD, PLD delta is the only oleate dependent isoform.
   enzyme: phospholipase D [Arabidopsis thaliana], gene not recorded (protein AT3G15730-CPLX); located in membrane; evidence: PMID 10198096, 11891260. Note: Five isoforms of phospholipase D, alpha, beta, gamma, delta, and zeta, have been reported and their catalytic activities have been demonstrated in E.coli. These isoforms are classified based upon their requirements of Ca2+ for activity, dependence on phosphotidyl-4,5-bisphosphate (PIP2), and dependence on other phospholipids for activity. PLDα requires milimolar Ca2+, is PIP2-independent, and does not require binding of other phospholipids for activity. Its highest activity was detected in the plasma membrane.
   enzyme: phospholipase D [Arabidopsis thaliana], encoded by PLD epsilon (AT1G55180); located in plasma membrane (sensu Viridiplantae)
   enzyme: phospholipase D [Arabidopsis thaliana], gene not recorded (protein AT4G11850-CPLX); evidence: PMID 10198096. Note: The enzyme activity of PLD gamma was detected in the plasma membrane, intracellular membrane, clathrin-coated vesicles, mitochondria, and nuclei. Its highest activity was found in old, senescing leaves.
   enzyme: phospholipase D [Arabidopsis thaliana], gene not recorded (protein AT2G42010-CPLX); evidence: PMID 10198096. Note: PLD β also hydrolyzes phosphatidylethanoamine, phosphatidylglycerol, phosphatidylserine, and N-acylphosphatidylethanoamine. Activity requires the binding of PIP2 and phosphatidylethanoamine, and requires micromolar Ca2+ concentration [PMID 10198096, 11891260].
   enzyme: phospholipase D [Arabidopsis thaliana], gene not recorded (protein AT3G16785-CPLX); evidence: PMID 11891260. Note: PLD zeta is the only Ca2+ independent PLD isoform. It however requires PIP2 for activity.
   enzyme: phospholipase D [Ricinus communis], encoded by L33686
10. S-adenosyl-L-methionine + ethanolamine => H+ + N-monomethylethanolamine + S-adenosyl-L-homocysteine (EC 2.1.1)
   enzyme: ethanolamine N-methyltransferase [Ricinus communis], gene not recorded; activated by Mg2+; inhibited by ethanolamine, Ca2+
   follows step 1
11. S-adenosyl-L-methionine + N-monomethylethanolamine => H+ + N-dimethylethanolamine + S-adenosyl-L-homocysteine (EC 2.1.1)
   enzyme: ethanolamine N-methyltransferase [Ricinus communis], gene not recorded
12. S-adenosyl-L-methionine + N-dimethylethanolamine => H+ + choline + S-adenosyl-L-homocysteine (EC 2.1.1)
   enzyme: ethanolamine N-methyltransferase [Ricinus communis], gene not recorded

Genes (13): BnSDC, PEAMT, AT3G18000, PCT2, AT2G32260, AT4G15130, EPT1, AAPT1, ATAAPT2, AT1G13560, AT4G35790, PLD epsilon, L33686

Pathway name: superpathway of choline biosynthesis

Identifier: PWY-4762
Pathway class: Fatty Acid and Lipid Biosynthesis
Sub-pathways: choline biosynthesis II; choline biosynthesis III; choline biosynthesis I
References: PMID 12215503, 11481443, 11461929, 14634155, 10799484, 12232019, 10806254

Summary:
Summary from MetaCyc: Choline is a fundamental metabolite in plants because of its contribution to the synthesis of the membrane phospholipid phosphatidylcholine, which accounts for 40 to 60% of lipids in non-plastid plant membranes [PMID 12215503]. Choline is also a precursor for the formation of glycine betaine (glycine betaine biosynthesis III (plants)) in certain plants such as spinach, where this osmoprotectant is accumulated and confers also tolerance to salinity, drought, and other environmental stresses. In addition choline has been recognized as an essential nutrient for humans [PMID 11481443]. The choline biosynthetic pathway enables plants to decouple choline synthesis from lipid metabolism (Kennedy pathway - triacylglycerol biosynthesis) and provides them with the metabolic flexibility to adapt to environmental conditions where large and variable amounts of choline are beneficial for survival [PMID 11461929]. The first step in choline biosynthesis is the direct decarboxylation of serine to ethanolamine [PMID 11461929], which is catalyzed by a serine decarboxylase unique to plants [PMID 14634155]. Ethanolamine is widely recognized as the entrance compound to choline biosynthesis. The synthesis of choline from ethanolamine may take place at three parallel pathways, where three consecutive N-methylation steps are carried out either on free-bases, phospho-bases [PMID 10799484], phosphatidyl-bases [PMID 11481443] or a mixture of the latter. The biosynthesis of choline appears to be regulated by a feedback response of phosphocholine inhibiting its own synthesis by decreasing N-methyltransferase (PEAMT) activities involved in the pathway [PMID 10799484]. The activity of PEAMT was considerably increased when plants were exposed to salt stress [PMID 10799484] [PMID 12232019], which is consistent with the high demand for choline as osmoprotectant precursor in such plants. The release of choline from the different pathway levels is species-specific. Phosphocholine can either be directly dephosphorylated to release choline as observed in spinach [PMID 12232019] or incorporated into phosphatidylcholine with the subsequent release of choline, as in tobacco [PMID 10806254].
